Glycerophospholipid metabolism in Burkholderia cenocepacia (strain ATCC BAA-245 / DSM 16553 / LMG 16656 / NCTC 13227 / J2315 / CF5610) (Burkholderia cepacia (strain J2315))

Class: Membrane lipid metabolism

Member: Glycerol-3-phosphate dehydrogenase [NAD(P)+], gene gpsA (BceJ2315_07360), UniProt B4EA68, EC 1.1.1.94
  dihydroxyacetone phosphate + NADH + H(+) => sn-glycerol 3-phosphate + NAD(+) [RHEA:11092]
  dihydroxyacetone phosphate + NADPH + H(+) => sn-glycerol 3-phosphate + NADP(+) [RHEA:11096]
  Location: Cytoplasm
  Evidence for the pathway: by sequence model
